Curated chemical-gene interactions, Comparative Toxicogenomics Database
Organism: Cricetulus griseus

Effects on cell and tissue processes:
- the compound results in decreased cell population proliferation, in CHO Cells (PMID 7656239)

Compound: N,N'-bis(3-(ethylamino)propyl)-1,7-heptanediamine (MeSH C066203)
